Organism: Homo sapiens
Source: miRTarBase
Content: experimentally tested microRNA to target interactions; genes are those of the organism named

Repressed targets with strong evidence (4):
- E2F5 (E2F transcription factor 5): Immunoprecipitaion, Luciferase reporter assay, qRT-PCR, Western blot; PMID 28232182
- GDF6 (growth differentiation factor 6): Luciferase reporter assay, Western blotting, Immunohistochemistry (IHC), qRT-PCR, In situ hybridization; PMID 32045359
- NRAS (NRAS proto-oncogene, GTPase): Luciferase reporter assay; PMID 27042128
- TWIST1 (twist family bHLH transcription factor 1): Luciferase reporter assay, qRT-PCR; PMID 28415380

Weak evidence from HITS-CLIP, PMID 19536157 (3):
- C1orf52 (chromosome 1 open reading frame 52)
- NDUFAF7 (NADH:ubiquinone oxidoreductase complex assembly factor 7)
- ZNF546 (zinc finger protein 546)

Weak evidence from HITS-CLIP, PMID 23313552 (13):
- ANAPC16 (anaphase promoting complex subunit 16)
- MBNL1 (muscleblind like splicing regulator 1)
- RUFY2 (RUN and FYVE domain containing 2)
- SPAG9 (sperm associated antigen 9)
- ALDH1A3 (aldehyde dehydrogenase 1 family member A3)
- COPB2 (coat protein complex I subunit beta 2)
- KLF10 (KLF transcription factor 10)
- SEMA4D (semaphorin 4D)
- ITGA3 (integrin subunit alpha 3)
- SFT2D3 (SFT2 domain containing 3)
- TM4SF1 (transmembrane 4 L six family member 1)
- ZNF800 (zinc finger protein 800)
- MYOM2 (myomesin 2)

Weak evidence from HITS-CLIP, PMID 23706177 (2):
RS1, DIP2A

Weak evidence from HITS-CLIP, PMID 23824327 (14):
DUSP6, PURA, ZNF585A, CD99, AFAP1, RUVBL2, GREM1, BRPF3, GPRIN3, PHKA1, USF3, POLA2, PAPOLG, MSH6

Weak evidence from HITS-CLIP, PMID 27418678 (2):
LANCL3 CNKSR2

Weak evidence from PAR-CLIP, HITS-CLIP, PMID 21572407 (1):
GABRG1

Weak evidence from PAR-CLIP, PMID 20371350 (16):
- ZNF181 (zinc finger protein 181)
- MRPL35 (mitochondrial ribosomal protein L35)
- MDM2 (MDM2 proto-oncogene)
- WNK1 (WNK lysine deficient protein kinase 1)
- TTC33 (tetratricopeptide repeat domain 33)
- KANSL1L (KAT8 regulatory NSL complex subunit 1 like)
- RPS16 (ribosomal protein S16)
- TES (testin LIM domain protein)
- EIF4A2 (eukaryotic translation initiation factor 4A2)
- PGGT1B (protein geranylgeranyltransferase type I subunit beta)
- RNF11 (ring finger protein 11)
- CSTF2 (cleavage stimulation factor subunit 2)
- HMGB2 (high mobility group box 2)
- GSK3B (glycogen synthase kinase 3 beta)
- DLX2 (distal-less homeobox 2)
- NOLC1 (nucleolar and coiled-body phosphoprotein 1)

Weak evidence from PAR-CLIP, PMID 21572407 (18):
- NCOA7 (nuclear receptor coactivator 7)
- ZNF136 (zinc finger protein 136)
- ZNF264 (zinc finger protein 264)
- MGAT4C (MGAT4 family member C)
- AASDHPPT (aminoadipate-semialdehyde dehydrogenase-phosphopantetheinyl transferase)
- SIPA1L2 (signal induced proliferation associated 1 like 2)
- CDKN1B (cyclin dependent kinase inhibitor 1B)
- RBM12B (RNA binding motif protein 12B)
- SLC16A14 (solute carrier family 16 member 14)
- ACP1 (acid phosphatase 1)
- DSG2 (desmoglein 2)
- RORA (RAR related orphan receptor A)
- TOR1AIP2 (torsin 1A interacting protein 2)
- SLC35A5 (solute carrier family 35 member A5)
- VEZF1 (vascular endothelial zinc finger 1)
- SYF2 (SYF2 pre-mRNA splicing factor)
- HBP1 (HMG-box transcription factor 1)
- PCTP (phosphatidylcholine transfer protein)

Weak evidence from PAR-CLIP, PMID 22012620 (9):
PPP1R10 BRI3BP OCIAD1 ALG10B TP53INP1 PPIL3 LDLR ABCC4 ZNF256

Weak evidence from PAR-CLIP, PMID 22100165 (1):
- HAT1 (histone acetyltransferase 1)

Weak evidence from PAR-CLIP, PMID 22291592 (2):
- ACVR2B (activin A receptor type 2B)
- BTG1 (BTG anti-proliferation factor 1)

Weak evidence from PAR-CLIP, PMID 23446348 (15):
WEE1, NRBF2, ASB11, UBXN2B, LCOR, E2F8, SENP1, MYADM, ADH1B, ZNF652, ARID1B, PHF8, CREB1, KLHL15, FZD5

Weak evidence from PAR-CLIP, PMID 23592263 (9):
IRF2BP2, MTFR1, ARAP2, CREBRF, SRI, SHOC2, SEC24A, MSMO1, PPIL4

Weak evidence from PAR-CLIP, PMID 24398324 (1):
- CREBZF (CREB/ATF bZIP transcription factor)

Weak evidence from PAR-CLIP, PMID 26701625 (3):
- EN1 (engrailed homeobox 1)
- HNRNPU (heterogeneous nuclear ribonucleoprotein U)
- SGMS1 (sphingomyelin synthase 1)

Weak evidence from PAR-CLIP, PMID 27292025 (2):
LUZP1, SMAD2

microRNA: hsa-miR-98-3p
